2-Fluorobenzoate
KEGG compound C02359
Also called: 2-Fluorobenzoic acid

[Properties]
- Formula: C7H5FO2
- Exact mass: 140.0274
- Mol weight: 140.11

[Reactions]
- 2-Fluorobenzoate + NADH + H+ + Oxygen <=> 2-Fluorocyclohexadiene-cis,cis-1,2-diol-1-carboxylate + NAD+ (R08100, EC 1.14.12.10)
- 2-Fluorobenzoate + NADH + H+ + Oxygen <=> 6-Fluorocyclohexadiene-cis,cis-1,2-diol-1-carboxylate + NAD+ (R08101, EC 1.14.12.10)

[Pathways]
- Fluorobenzoate degradation (map00364)
- Metabolic pathways (map01100)
- Microbial metabolism in diverse environments (map01120)
- Degradation of aromatic compounds (map01220)

[Cross-references]
- CAS: 445-29-4
- PubChem: 5405
- ChEBI: 19577 27839
- PDB-CCD: 3U4[PDBj]
- J-GLOBAL: J26.901H
